PI4P transfer from PM to ER by OSBPL6. (Mouse)
Organism: Mus musculus
Type: Gene Ontology causal activity model
Gene products: Osbpl6

Activities:
1. phosphatidylserine-phosphatidylinositol-4-phosphate exchange activity, enabled by Osbpl6 [experimental: PMID 35518199]
   phosphatidyl-L-serine (located in cytoplasmic side of endoplasmic reticulum membrane) + 1-phosphatidyl-1D-myo-inositol 4-phosphate(3-) (located in cytoplasmic side of plasma membrane) => phosphatidyl-L-serine (located in cytoplasmic side of plasma membrane) + 1-phosphatidyl-1D-myo-inositol 4-phosphate(3-) (located in cytoplasmic side of endoplasmic reticulum membrane) [PMID 30028970, PMID 35518199]
   occurs in: endoplasmic reticulum-plasma membrane contact site (part of brain) [PMID 35518199]
   part of: endoplasmic reticulum membrane [PMID 30028970]; intermembrane phospholipid transfer (part of regulation of cholesterol transport) [PMID 35518199]